Ras-related protein Rap-1B
KEGG ortholog K07836
Symbol: RAP1B

## Pathways
  MAPK signaling pathway (map04010)
  Ras signaling pathway (map04014)
  Rap1 signaling pathway (map04015)
  cAMP signaling pathway (map04024)
  Chemokine signaling pathway (map04062)
  Focal adhesion (map04510)
  IgSF CAM signaling (map04517)
  Adherens junction (map04520)
  Platelet activation (map04611)
  Leukocyte transendothelial migration (map04670)
  Long-term potentiation (map04720)
  Neurotrophin signaling pathway (map04722)
  Cushing syndrome (map04934)
  Pancreatic secretion (map04972)
  Renal cell carcinoma (map05211)
  Lipid and atherosclerosis (map05417)

## Diseases
  Thrombocytopenia (THC) (H00978)

## Functional classification
  KEGG Orthology (KO) > Brite Hierarchies > Protein families: signaling and cellular processes > Exosome
  KEGG Orthology (KO) > Brite Hierarchies > Protein families: signaling and cellular processes > GTP-binding proteins
  Exosome > Exosomal proteins > Exosomal proteins of haemopoietic cells  (B-cell, T-cell, DC-cell, reticulocyte, and mast cell)
  Exosome > Exosomal proteins > Exosomal proteins of other body fluids (saliva and urine)
  Exosome > Exosomal proteins > Exosomal proteins of colorectal cancer cells
  GTP-binding proteins > Small (monomeric) G-proteins > Ras Family > Rap [OT]

## Genes in model organisms
  Homo sapiens (human): RAP1B
  Mus musculus (house mouse): Rap1b
  Saccharomyces cerevisiae (budding yeast): RSR1
  Rattus norvegicus (rat): Rap1b
  Danio rerio (zebrafish): rap1b

## References
  Zwartkruis FJ and Bos JL. Ras and Rap1: two highly related small GTPases with distinct function. Exp Cell Res 253:157-65 (1999) doi:10.1006/excr.1999.4695
  Pizon V et al. Nucleotide sequence of a human cDNA encoding a ras-related protein (rap1B). Nucleic Acids Res 16:7719 (1988) PMID:3137530
